Schematics of trafficking deficits mediated by pathogenic LRRK2 or knockdown of Rab8a
LRRK2-Related Parkinson’s Disease Due to Altered Endolysosomal Biology With Variable Lewy Body Pathology: A Hypothesis. Pilar Rivero-Ríos, et al. Front Neurosci. 2020;14:556. PMC7287096, FIGURE 5

Schematics of trafficking deficits mediated by pathogenic LRRK2 or knockdown of Rab8a. Left: Under normal conditions, the EGFR is either endocytosed and sorted to LE/MVB and the lysosome for degradation (EGFR degradation), or recycled back to the membrane via either a fast (Rab4-dependent) or a slow recycling pathway (Rab8a-dependent; EGFR recycling). Right: Pathogenic LRRK2 (via phosphorylation of Rab8a), or knockdown of Rab8a causes a decrease in active Rab7a, causing a deficit in trafficking from the SE to the LE/MVB, from the LE/MVB to the lysosome, as well as a deficit in lysosome reformation, associated with an increase in the size/clustering of lysosomes, an increase in lysosomal pH, and a decrease in lysosomal degradation. In addition, the LRRK2-mediated phosphorylation of Rab8a, or knockdown of Rab8a, causes a deficit in trafficking to/from the ERC, with a resultant accumulation of the EGFR in a Rab4-positive recycling compartment. Speculative alterations in cholesterol levels across the endocytic pathway may further contribute to the pathogenic LRRK2-mediated deficits (chol?). SE, sorting endosome; LE/MVB, late endosome/multivesicular body; and ERC, early recycling compartment.

Automatic matches of the figure's words to Homo sapiens gene names (unchecked): LRRK2, RAB8A, EGFR
